PIGQ: pathway-derived functional interactions
Reactome functional interaction network. Organism: Homo sapiens.

PIGQ is functionally linked, without direction, to [same complex] DPM2, PIGA, PIGC, PIGH, PIGP, PIGY.